Possible Homo sapiens genes, matched automatically to the figure's text: TXNIP, ZEB1, CDH1

Caption: Schematic of proposed TXNIP/miR-200/Zeb1/E-cadherin signaling pathway. Diabetes increases beta cell TXNIP expression, which leads to activation of the mitochondrial death pathway and promotes cleaved caspase-3, apoptosis, and beta cell loss. Increased beta cell TXNIP also induces expression of microRNA-200, which, by targeting and down-regulating anti-apoptotic Zeb1, further contributes to the increase in cleaved caspase-3 and beta cell apoptosis. TXNIP-induced microRNA-200 and Zeb1 reduction also lead to an increase in E-cadherin, a marker of decreased EMT. This inhibition of EMT may further exacerbate beta cell loss by inhibiting beta cell expansion and promoting apoptosis.
Paper: MicroRNA-200 Is Induced by Thioredoxin-interacting Protein and Regulates Zeb1 Protein Signaling and Beta Cell Apoptosis. Stephen R. Filios, et al. J Biol Chem. 2014 Dec 26;289(52):36275-36283. PMC4276888, F7
Pathway figure: Schematic of proposed TXNIP/miR-200/Zeb1/E-cadherin signaling pathway
